Pathway figure: Target genes of Tongcheng/Landrace specific DEmiRNAs' KEGG pathways enrichment analysis (a) Landrace specific DEmiRNAs target genes enriched in cell cycle pathway
Paper: Difference in microRNA expression and editing profile of lung tissues from different pig breeds related to immune responses to HP-PRRSV. Jia Li, et al. Sci Rep. 2015;5:9549. PMC5381705, F4
Automatic matches of the figure's words to Homo sapiens gene names (unchecked): SMC3, RAD21, BUB3, PCNA, CDK4, CDK7, CDK2, MYT1, CDH1, DBF4, FAS, FADD, CASP10, CASP3, TRADD, BID, CASP9, NGF, BAD
Automatic matches of the figure's words to Mus musculus gene names (unchecked): Smc3, Rad21, Esp1, tp, tu, pl, Bub3, Pcna, Cdk4, Cdk7, Cdk2, ap, Ps, Myt1, bh, Cdh1, Dbf4, oel, Or4, tor, Fas, Fadd, Casp3, Tradd, Bid, Casp9, Ngf, Bad

Caption: Target genes of Tongcheng/Landrace specific DEmiRNAs' KEGG pathways enrichment analysis (a) Landrace specific DEmiRNAs target genes enriched in cell cycle pathway. (b) Tongcheng specific DEmiRNA target genes enriched in apoptosis pathway. The red boxes represent the target genes of Tongcheng or Landrace specific DEmiRNAs.
